Complex: Eukaryotic translation initiation factor 4F complex, variant TIF4631
Organism: Saccharomyces cerevisiae S288C
Complex Portal accession: CPX-430
Also called: eIF-4F complex; eIF4F complex; IF4F complex; IF-4F complex
Assembly: Heterotrimer

Binds the 5-prime cap of messenger RNAs to recruit mRNA to the ribosome during translation initiation. During cap-dependent translation, eIF4G1 (TIF4631) brings the 5' end of the mRNA in proximity with the helicase eIF4A (TIF1,TIF2) through interactions with eIF4E (CDC33). Facilitates 48S pre-initiation complex formation through interaction with eIF3 (CPX-1831) in the 43S pre-initiation complex. The relatively weak helicase activity of eIF4A is presumed to be required for unwinding mRNA secondary structures. The poly(A) binding protein PAB1 can bind to eIF4G1 act to stimulate cap-dependent translation initiation, even in the absence of a poly(A) tail.

Gene Ontology: RNA 7-methylguanosine cap binding (GO:0000340); RNA helicase activity (GO:0003724); translation initiation factor activity (GO:0003743); eukaryotic translation initiation factor 4F complex (GO:0016281); regulation of translational initiation (GO:0006446); RNA-dependent ATPase activity (GO:0008186); ribosome (GO:0005840); ATP binding (GO:0005524)

Components:
1. CDC33 (Eukaryotic translation initiation factor 4E, UniProt P07260), 1 copy
2. TIF1 (ATP-dependent RNA helicase eIF4A, UniProt P10081), 1 copy
3. TIF4631 (Eukaryotic initiation factor 4F subunit p150, UniProt P39935), 1 copy

EC: 3.6.4.13
PDB structures: 1rf8, 2VSO, 2VSX
Evidence: biological system reconstruction evidence based on inference from background scientific knowledge used in manual assertion (ECO:0005547)
References: PMID 18606994, PMID 14675538, PMID 1502180